Targeting Tristetraprolin Expression or Functional Activity Regulates Inflammatory Response Induced by MSU Crystals
Targeting Tristetraprolin Expression or Functional Activity Regulates Inflammatory Response Induced by MSU Crystals. Linxi lv, et al. Front Immunol. 2021;12:675534. PMC8322984, F9

Schematic of the signaling pathway involved in TTP and PP2A activity in the MSU crystal-induced inflammatory response. After MSU crystal stimulation, TTP expression and PP2A activity were increased. TTP knockdown promoted the expression of inflammation-related genes induced by MSU crystals. However, PP2A agonist (ATG) treatment relieved the expression of inflammation-related genes induced by MSU crystals. ATG may alleviate the production of mitochondrial reactive oxygen species, increase mitochondrial membrane potential and improve lysosomal function, thereby inhibiting the activity of NLRP3 inflammasome, and ultimately reducing the inflammation caused by MSU crystals.

Candidate Homo sapiens genes, from OCR of the figure and alias matching: NEK7, NLRP3, IL1B
